Organism: not recorded

Reactions catalysed
3-Hydroxy-3-methylglutaryl-CoA => Acetyl-CoA + Acetoacetic acid

Enzyme or complex: Hydroxymethylglutaryl-CoA lyase (3-hydroxymethyl-3-methylglutaryl-Coenzyme A lyase (Hydroxymethylglutaricaciduria), hmgcl, UniProt Q7ZV32)